EC 3.6.4, Acting on acid anhydrides; involved in cellular and subcellular movement (SABIO-RK enzyme)
Class: Hydrolases > Acting on acid anhydrides > Acting on acid anhydrides; involved in cellular and subcellular movement

Reactions measured:
- ATP + H2O <-> ADP + Phosphate
- ORF3 protein + Helicase <-> ORF3 protein-Helicase complex
- oligo(dC)34 + Transcription termination factor Rho <-> Rho-(dC)34 complex